nom1 (ZFIN:ZDB-GENE-060503-321)
Organism: Danio rerio
Type: Gene Ontology causal activity model

Annotated activities:
- nom1 acts causally upstream of or within ribosome biogenesis [PMID 24967912]